Organism: Escherichia coli K-12 MG1655
General function: Involved in protein binding
Specific function: Specific function unknown

Metabolites
Deoxythymidine diphosphate-L-rhamnose; dTDP; Hydrogen ion; Kdo-phospho-heptosyl-phospho-heptosyl-heptosyl-kdo2-lipidA

References
PMID 9278503, PMID 16738553, PMID 1624461, PMID 8041620

Protein: Lipopolysaccharide core biosynthesis protein rfaS (rfaS, b3629, UniProt P27126)